SELE: innate immunity interactions
Curated in InnateDB. Organism: Homo sapiens.

- ATF2 physically interacts with SELE (physical interaction; ATF2 as transcription factor, SELE as promoter; SELE dna). affinity chromatography technology, endothelial cell, umbilical vein endothelial cell line, PMID 9006914
- Complex of 3 interactors (physical association; ATF2 as transcription factor, SELE as promoter; SELE dna). affinity chromatography technology, endothelial cell, umbilical vein endothelial cell line, PMID 9006914
- Complex of 3 interactors (physical association; JUN as transcription factor, SELE as promoter; SELE dna). affinity chromatography technology, endothelial cell, umbilical vein endothelial cell line, PMID 9006914
- Complex of 3 interactors (physical association; SELE dna). electrophoretic mobility supershift assay, endothelial cell, coronary artery, PMID 18490752
- HOXA9 interacts with SELE (transcriptional regulation). electrophoretic mobility supershift assay, PMID 17452460
- JUN physically interacts with SELE (physical interaction; JUN as transcription factor, SELE as promoter; SELE dna). affinity chromatography technology, endothelial cell, umbilical vein endothelial cell line, PMID 9006914
- NFKB1 physically interacts with SELE (physical interaction; NFKB1 as transcription factor, SELE as promoter; SELE dna). affinity chromatography technology, endothelial cell, umbilical vein endothelial cell line, PMID 9006914
- PRMT5 interacts with SELE (physical association). chromatin immunoprecipitation assay, endothelial cell, umbilical vein endothelial cell line, PMID 22269951
- PTK2 interacts with SELE (physical association). affinity chromatography technology, PMID 8609175; coimmunoprecipitation, endothelial cell, umbilical vein endothelial cell line, PMID 8609175
- PXN interacts with SELE (physical association). affinity chromatography technology, PMID 8609175; coimmunoprecipitation, endothelial cell, umbilical vein endothelial cell line, PMID 8609175
- RELA physically interacts with SELE (physical interaction; RELA as transcription factor, SELE as promoter; SELE dna). affinity chromatography technology, endothelial cell, umbilical vein endothelial cell line, PMID 9006914
- SELE interacts with PLCG1 (physical association). affinity chromatography technology, PMID 12960351; coimmunoprecipitation, endothelial cell, umbilical vein endothelial cell line, PMID 12960351
- SELE interacts with PTPN11 (physical association). affinity chromatography technology, PMID 11602579; coimmunoprecipitation, endothelial cell, umbilical vein endothelial cell line, PMID 11602579
- SELL interacts with SELE (physical association). affinity chromatography technology, PMID 9024699; coimmunoprecipitation, mature neutrophil, peripheral blood, PMID 9024699
- SERPING1 interacts with SELE (physical association). affinity chromatography technology, PMID 14568956; coimmunoprecipitation, PMID 14568956
- VCL interacts with SELE (physical association). coimmunoprecipitation, endothelial cell, umbilical vein endothelial cell line, PMID 8609175